iJN1463: Urea cycleamino group metabolism
Organism: Pseudomonas putida KT2440
7 reactions and 16 genes.

reaction | equation | compartment | EC | gene rule | PMID
ACODA: Acetylornithine deacetylase | N2-Acetyl-L-ornithine + H2O → Acetate + Ornithine | cytosol | 3.5.1.16, 3.5.1.14 | argE or argJ | -
ACOTA: Acetylornithine transaminase | N2-Acetyl-L-ornithine + 2-Oxoglutarate ⇌ N-Acetyl-L-glutamate 5-semialdehyde + L-Glutamate | cytosol | 2.6.1.11 | astC | -
AGPR: N-acetyl-g-glutamyl-phosphate reductase | N-Acetyl-L-glutamate 5-semialdehyde + NADP+ + Phosphate ⇌ N-Acetyl-L-glutamyl 5-phosphate + H+ + NADPH | cytosol | 1.2.1.38 | PP_3633 or argC | -
ACGS: N-acetylglutamate synthase | Acetyl-CoA + L-Glutamate → N-Acetyl-L-glutamate + CoA + H+ | cytosol | 2.3.1.1 | argA | -
ACGK: Acetylglutamate kinase | N-Acetyl-L-glutamate + ATP → N-Acetyl-L-glutamyl 5-phosphate + ADP | cytosol | 2.7.2.8 | argB | -
AGMT: Agmatinase | Agmatine + H2O → Putrescine + Urea | cytosol | 3.5.3.11 | speB | -
UREA: Urease | H2O + 2 H+ + Urea → CO2 + 2 Ammonium | cytosol | 3.5.1.5 | ureA and ureB and ureC and ureD and ureE and ureF and ureG and ureJ | -